Phosphoenolpyruvate carboxykinase [GTP]
Organism: Homo sapiens
Source: UniProt family, family

Members (2):
- PCK1, PCK2